EC 2.1.1.214: tRNA (guanine10-N2)-methyltransferase (BRENDA)
Reaction: S-adenosyl-L-methionine + guanine10 in tRNA = S-adenosyl-L-homocysteine + N2-methylguanine10 in tRNA
Class: Transferases > Transferring one-carbon groups > Methyltransferases
Synonyms: (m2G10) methyltransferase, Trm11-Trm112 complex, Trm11p, Trmp112p
MetaCyc pathways: tRNA methylation (yeast)

Protein in Saccharomyces cerevisiae: TRM11 (Q12463) (catalytic subunit) [Purushothaman 2005]; TRM11 (Q12463) (Trm11, catalytic subunit) [Okada 2009]; studied in [Mazauric 2010]; TRM11 (Q12463) [Bourgeois 2017]
Natural substrates and products in Saccharomyces cerevisiae: S-adenosyl-L-methionine + guanine10 in tRNA -> S-adenosyl-L-homocysteine + N2-methylguanine10 in tRNA [Mazauric 2010, Bourgeois 2017]
Substrates and products in Saccharomyces cerevisiae: S-adenosyl-L-methionine + guanine10 in tRNA -> S-adenosyl-L-homocysteine + N2-methylguanine10 in tRNA [Purushothaman 2005, Okada 2009]; S-adenosyl-L-methionine + guanine10 in tRNAIle(AAU) -> S-adenosyl-L-homocysteine + N2-methylguanine10 in tRNAIle(AAU) [Bourgeois 2017]
Cofactors in Saccharomyces cerevisiae: S-adenosyl-L-methionine [Mazauric 2010, Bourgeois 2017]
Metals and ions in Saccharomyces cerevisiae: Zinc (the enzyme is composed of at least two subunits that are associated in vivo: Trm11p, which is the catalytic subunit, and Trm112p, a putative zinc-binding protein) [Purushothaman 2005]; Mg2+ (required) [Mazauric 2010, Bourgeois 2017]; Zn2+ (zinc might be important for Trm11 binding to Trm112, most probably by maintaining the three-dimensional structure of Trm112 zinc-binding domain, which in the other Trm112-MTase complexes is directly interacting with the MTase domains) [Bourgeois 2017]
Activators (+) in Saccharomyces cerevisiae: TRM112 (dependent on, Trm11 proves to be completely inactive alone. This lack of activity cannot be attributed to protein unfolding as the circular dichroism (CD) spectrum recorded on this protein is typical of well-folded proteins containing alpha-helices and beta-strands. Trm112 stimulates SAM binding to Trm11 and contributes to tRNA binding. Analysis of the activation mode of the eukaryotic m2G10 tRNA methyltransferase Trm11 by its partner protein Trm112. Yeast Trm112 has a calculated molecular weight of 15067.6 Da. A zinc atom is attached to its Zn-binding domain. The Trm112-Trm11 interaction mode is reminiscent of the other Trm112-MTase complexes. Three-dimensional Trm11-Trm112 complex structrue analysis, and thermodynamics of interaction at 10°C, overview) [Bourgeois 2017]
Inhibitors (-) in Saccharomyces cerevisiae: Zinc (the regulatory subunit Trm112 contains a zinc-finger) [Okada 2009]
KM in Saccharomyces cerevisiae: Michaelis-Menten steady-state kinetics analysis [Bourgeois 2017]
Function in Saccharomyces cerevisiae: malfunction (While deletion of TRM11 has no detectable phenotype under laboratory conditions, deletion of TRM112 leads to a severe growth defect, suggesting that it has additional functions in the cell) [Purushothaman 2005]; malfunction (TRM112 mutant strains show growth defects, as well as nuclear genomic instability and mitotic defects, overview. Chromosome instability increases 6-7-fold in trm112-0 compared with wild-type. trm112-0 strain is resistant to zymocin, thetRNase toxin produced by Kluyveromyces lactis that specifically targets the mcm5s2U modification at position 34 and cleaves tRNAUUGGln, tRNAUUCGlu, and tRNAUUU) [Mazauric 2010]; physiological function (Trm11p and Trm112p are two interacting proteins that are both required for catalyzing the formation of m2G at position 10 in several tRNAs. Trm11p is the catalytic subunit, but also Trm112p is essential for the formation of m2G10, Trm112p is essential for the activity of Trm11p, another tRNA methyltransferase, because Trm112p is capable of directing the proper folding of Trm11p, leading to the synthesis of an active complex. Trm112p is required in vivo for the formation of mcm5U34 and mcm5s2U34, overview. Trm112p is also required for the activity of Mtq2p, a protein methyltransferase that catalyzes the methylation of the glutamine of the universally conserved GGQ tripeptide of the translation termination factor eRF1/Sup45. Trm112p is associated with other partners involved in ribosome biogenesis and chromatin remodeling, suggesting that it has additional roles in the cell) [Mazauric 2010]; generation of a Saccharomyces cerevisiae Trm11-Trm112 three-dimensional structure model, overview, the Trm11 region encompasses residues 1 to 406 [Bourgeois 2017]; physiological function (the enzyme is active only in complex with its partner protein Trm112, Trm11 proves to be completely inactive alone. The Trm112-Trm11 interaction mode is reminiscent of the other Trm112-MTase complexes. zinc might be important for Trm11 binding to Trm112, most probably by maintaining the three-dimensional structure of Trm112 zinc-binding domain, which in the other Trm112-MTase complexes is directly interacting with the MTase domains. Trm112 stimulates SAM binding to Trm11 and contributes to tRNA binding. Also the tRNA 3'-CCA tail from the aminoacyl stem loop for tRNA is important for methyltransferase activity) [Bourgeois 2017]
Localisation in Saccharomyces cerevisiae: cytoplasm [Purushothaman 2005]
Variants in Saccharomyces cerevisiae: a plasmid containing a wild-type copy of the TRM112 gene (pBL652) is able to restore the formation of the two modified nucleosides in a trm112-0 strain [Mazauric 2010]
Subunits in Saccharomyces cerevisiae: composed of at least two subunits that are associated in vivo: Trm11p (Yol124c), which is the catalytic subunit, and Trm112p (Ynr046w), a putative zinc-binding protein. While deletion of TRM11 has no detectable phenotype under laboratory conditions, deletion of TRM112 leads to a severe growth defect, suggesting that it has additional functions in the cell. Trm112p is associated with at least four proteins: two tRNA methyltransferases (Trm9p and Trm11p), one putative protein methyltransferase (Mtc6p/Ydr140w), and one protein with a Rossmann fold dehydrogenase domain (Lys9p/Ynr050c) [Purushothaman 2005]; composed of at least two subunits that are associated in vivo: Trm11, which is the catalytic subunit, and Trm112, that contains a zinc-finger [Okada 2009]; Trm112p is a small 15-kDa protein that contains a zinc finger domain, a motif composed of four cysteines arranged with a certain spacing, which can form a secondary structure resembling a finger [Mazauric 2010]; x * 51109, His-tagged enzyme, sequence calculation [Bourgeois 2017]
Molecular weight in Saccharomyces cerevisiae: 66322 Da (a heterodimeric Trm11-Trm112 complex in the presence of zinc, sequence calculation) [Bourgeois 2017]
pH optimum in Saccharomyces cerevisiae: 7.5 (assay at) [Mazauric 2010, Bourgeois 2017]
Temperature optimum in Saccharomyces cerevisiae: 30 °C (assay at) [Mazauric 2010, Bourgeois 2017]
Cloning in Saccharomyces cerevisiae: recombinant Trm11p expressed in Escherichia coli exhibited no m2G10 formation activity. Trm112p and Trm11p are both required for the formation of m2G10 in vivo as well as in vitro [Purushothaman 2005]; gene TRM112, phylogenetic analysis, expression of His-tagged Trm112p, alone or with Trm9p, in Escherichia coli strain S15 (DE3-pLysS), Trm112p forms a complex with Trm9p, which renders the latter soluble [Mazauric 2010]; gene YOL124c, recombinant expression of soluble C-terminally His6-tagged wild-type and mutant enzymes in Escherichia coli strain BL21-Gold (DE3), coexpression of yeast Trm11 with yeast Trm112 in Escherichia coli, the holonezyme complex is active [Bourgeois 2017]
Purification in Saccharomyces cerevisiae: recombinant His-tagged Trm112p, alone or with Trm9p, from Escherichia coli strain S15 (DE3-pLysS) by nickel affinity chromatography and desalting gel filtration [Mazauric 2010]; recombinant soluble C-terminally His6-tagged wild-type and mutant enzymes to homogeneity from Escherichia coli strain BL21-Gold (DE3) by nickel affinity chromatography and gel filtration [Bourgeois 2017]
Names used in Saccharomyces cerevisiae: Trm11p (catalytic subunit) [Purushothaman 2005]; (m2G10) methyltransferase [Okada 2009]; Trm11-Trm112 complex [Okada 2009]; Trmp112p [Mazauric 2010]; eukaryotic m2G10 tRNA methyltransferase [Bourgeois 2017]; eukaryotic Trm11 [Bourgeois 2017]; Trm11 [Bourgeois 2017]; tRNA MTase [Bourgeois 2017]; YOL124c [Bourgeois 2017]

Protein in Thermococcus kodakarensis: TK0981 (Q5JID5) (i.e. Pyrococcus kodakaraensis strain KOD1) [Hirata 2019]
Natural substrates and products in Thermococcus kodakarensis: S-adenosyl-L-methionine + guanine10 in tRNA -> S-adenosyl-L-homocysteine + N2-methylguanine10 in tRNA [Hirata 2019]
Substrates and products in Thermococcus kodakarensis: S-adenosyl-L-methionine + guanine10 in tRNATrp -> S-adenosyl-L-homocysteine + N2-methylguanine10 in tRNATrp [Hirata 2019]
Cofactors in Thermococcus kodakarensis: although the eukaryotic counterpart (Trm11) requires another subunit Trm112 for enzymatic activity, the archaeal enzyme does not require a partner subunit [Hirata 2019]; S-adenosyl-L-methionine [Hirata 2019]
Function in Thermococcus kodakarensis: evolution (although the eukaryotic counterpart (Trm11) requires another subunit Trm112 for enzymatic activity, the archaeal enzyme does not require a partner subunit. Furthermore, the eukaryotic Trm11-Trm112 complex catalyzes a single methyl transfer reaction and forms only m2G10 in tRNA. The archaeal enzyme is called Trm-G10 or Trm-m22G10 to distinguish it from the eukaryotic enzyme) [Hirata 2019]; malfunction (the DELTAtrm11 knockout strain grows poorly at 95°C) [Hirata 2019]; physiological function (tRNA m2G10/m2 2G10 methyltransferase (archaeal Trm11) methylates the 2-amino group in guanosine at position 10 in tRNA and forms N2,N2-dimethylguanosine (m22G10) via intermediate N2-methylguanosine (m2G10). The archaeal Trm11 is required for Thermococcus kodakarensis survival at high temperatures. The m22G10 modification might have effects on stabilization of tRNA and/or correct folding of tRNA at the high temperatures) [Hirata 2019]
Source tissue in Thermococcus kodakarensis: hyperthermophilic archaeon Thermococcus kodakarensis grows at 60-100°C [Hirata 2019]
Variants in Thermococcus kodakarensis: construction of a gene disruptant trm11 (DELTAtrm11) mutant showing the absence of m2s2G10. The lack of 2-methylguanosine (m2G) at position 67 in the trm11 trm14 double disruptant strain suggests that this methylation is mediated by Trm14, which is an m2G6 methyltransferase. The trm11 gene is reinserted into the chiA (Tk1765, chitinase gene) region in the genomic DNA of the DELTAtrm11 strain. Deletion of the Tk1765 gene does not cause growth defects unless chitin is used as a carbon source. Although its expression level is lower in the complemented strain than in the wild-type strain, Trm11 is expressed in the complemented strain. At 85°C, the wild-type, DELTAtrm11, and complemented strains show similar growth curves. As the temperature increases, the growth of the DELTAtrm11 strain is clearly slower than that of the wild-type or complemented strain. At 95°C, the DELTAtrm11 strain shows a considerable growth defect, whereas the complemented strain grows at approximately the same speed as the wild-type strain, indicating that the growth defect of the DELTAtrm11 strain is due to the lack of archaeal Trm11 protein [Hirata 2019]
Cloning in Thermococcus kodakarensis: gene Tk0981 [Hirata 2019]
Names used in Thermococcus kodakarensis: archaeal Trm11 [Hirata 2019]; N2, N2-dimethylguanosine tRNA methyltransferase (UniProt) [Hirata 2019]; N2,N2-dimethylguanosine tRNA methyltransferase [Hirata 2019]; Tk0981 [Hirata 2019]; Trm-G10 [Hirata 2019]; Trm-m22G10 [Hirata 2019]; Trm11 [Hirata 2019]; tRNA m2G10/m22G10 methyltransferase [Hirata 2019]

Protein in Thermococcus kodakarensis ATCC BAA-918 / Thermococcus kodakarensis JCM 12380: TK0981 (Q5JID5) (i.e. Pyrococcus kodakaraensis strain KOD1) [Hirata 2019]
Natural substrates and products in Thermococcus kodakarensis ATCC BAA-918 / Thermococcus kodakarensis JCM 12380: S-adenosyl-L-methionine + guanine10 in tRNA -> S-adenosyl-L-homocysteine + N2-methylguanine10 in tRNA [Hirata 2019]
Substrates and products in Thermococcus kodakarensis ATCC BAA-918 / Thermococcus kodakarensis JCM 12380: S-adenosyl-L-methionine + guanine10 in tRNATrp -> S-adenosyl-L-homocysteine + N2-methylguanine10 in tRNATrp [Hirata 2019]

Protein in Saccharomyces cerevisiae ATCC 204508: TRM11 (Q12463) [Bourgeois 2017]
Natural substrates and products in Saccharomyces cerevisiae ATCC 204508: S-adenosyl-L-methionine + guanine10 in tRNA -> S-adenosyl-L-homocysteine + N2-methylguanine10 in tRNA [Bourgeois 2017]
Substrates and products in Saccharomyces cerevisiae ATCC 204508: S-adenosyl-L-methionine + guanine10 in tRNAIle(AAU) -> S-adenosyl-L-homocysteine + N2-methylguanine10 in tRNAIle(AAU) [Bourgeois 2017]

References:
[Purushothaman 2005] Purushothaman, S.K.; Bujnicki, J.M.; Grosjean, H.; Lapeyre, B. Trm11p and Trm112p are both required for the formation of 2-methylguanosine at position 10 in yeast tRNA (2005), Mol. Cell. Biol., 25, 4359-4370.
[Okada 2009] Okada, K.; Muneyoshi, Y.; Endo, Y.; Hori, H. Production of yeast (m2G10) methyltransferase (Trm11 and Trm112 complex) in a wheat germ cell-free translation system (2009), Nucleic Acids Symp. Ser., 53, 303-304.
[Mazauric 2010] Mazauric, M.H.; Dirick, L.; Purushothaman, S.K.; Björk, G.R.; Lapeyre, B. Trm112p is a 15-kDa zinc finger protein essential for the activity of two tRNA and one protein methyltransferases in yeast (2010), J. Biol. Chem., 285, 18505-18515.
[Hirata 2019] Hirata, A.; Suzuki, T.; Nagano, T.; Fujii, D.; Okamoto, M.; Sora, M.; Lowe, T.M.; Kanai, T.; Atomi, H.; Suzuki, T.; Hori, H. Distinct modified nucleosides in tRNATrp from thehyperthermophilic archaeon Thermococcus kodakarensis and requirement of tRNA m2G10/m22G10 methyltransferase (archaeal Trm11) for survival at high temperatures (2019), J. Bacteriol., 201, e00448-19 .
[Bourgeois 2017] Bourgeois, G.; Marcoux, J.; Saliou, J.M.; Cianferani, S.; Graille, M. Activation mode of the eukaryotic m2G10 tRNA methyltransferase Trm11 by its partner protein Trm112 (2017), Nucleic Acids Res., 45, 1971-1982 .